# VAPA-OSBP complex
Organism: Homo sapiens
Complex Portal accession: CPX-489
Also called: VAP-A-OSBP complex; VAPA-OSBP1 complex; VAMP-A-OSBP complex; VAMP-A-OSBP1 complex
Assembly: Heterodimer

Essential for stimulation of sphingomyelin synthesis by 25-hydroxycholesterol. The complex is formed on the endoplasmic reticulum membrane and acts to tether the membrane to Golgi PI(4)P phosphoinositide molecules or the GTP-binding protein ARF1 (P84077), to promote the specific exchange of lipids from the ER to the Golgi apparatus.

Properties: VAPA MSP domain (IPR000535) interacts with the FFAT binding motif of OSBP. Electrostatic interactions are important for binding, and at least one acidic residue in an acidic patch preceding the FFAT motif is involved in intermediate complex formation and enhances the binding. Disordered OSBP initially binds VAPA through nonspecific charge interactions involving acidic residues at the N-terminal side of the FFAT motif and finally forms a stable complex structure through a “fly-casting”-like process, meaning that the unfolded state binds weakly at a relative distance followed by folding as the protein approaches the binding site.

Gene Ontology: ceramide transport (GO:0035627); endoplasmic reticulum membrane (GO:0005789); sphingomyelin biosynthetic process (GO:0006686); phospholipid transport (GO:0015914); sterol transport (GO:0015918); Golgi membrane (GO:0000139)

Components:
OSBP (Oxysterol-binding protein 1, UniProt P22059), 1 copy
VAPA (Vesicle-associated membrane protein-associated protein A, UniProt Q9P0L0), 1 copy

Evidence: physical interaction evidence used in manual assertion (ECO:0000353); wwpdb:2rr3
References: PMID 12023275, PMID 24209621